An enzyme

This enzyme is Transferred to 4.1.99.22 and 4.6.1.17.
EC 4.1.99.18
Class: Lyases > Carbon-carbon lyases > Other carbon-carbon lyases

## Comment
  Transferred entry: cyclic pyranopterin phosphate synthase. Now known to be catalysed by the combined effort of EC 4.1.99.22, GTP 3,8-cyclase, and EC 4.6.1.17, cyclic pyranopterin monophosphate synthase

## History
  EC 4.1.99.18 created 2011, deleted 2016
